Organism: Homo sapiens

Regulation collected from pathway and interaction resources:
HNF4A (Hepatocyte nuclear factor 4-alpha) induces transcription of [this gene product] [TransmiR; PMID 23775631]

Target: hsa-miR-380-3p;hsa-miR-380
Identifier: MIMAT0000735